EC 1.1.1.188: prostaglandin-F synthase (BRENDA) (part 1 of 5)
Reaction: (5Z,13E)-(15S)-9alpha,11alpha,15-trihydroxyprosta-5,13-dienoate + NADP+ = (5Z,13E)-(15S)-9alpha,15-dihydroxy-11-oxoprosta-5,13-dienoate + NADPH + H+
Class: Oxidoreductases > Acting on the CH-OH group of donors > With NAD+ or NADP+ as acceptor
Synonyms: 17beta-hydroxysteroid dehydrogenase type 5, 17betaHSD5, 20alpha-HSD/PGFS, 20alpha-hydroxysteroid dehydrogenase/prostaglandin F-synthase, 9,11-endoperoxidase reductase, AKR1B1, AKR1B3, AKR1B7, AKR1C3, Akr1cl, aldo-keto reductase, aldo-keto reductase 1C3, aldo-ketoreductase 1B1, ALDR1, ALR2, DD1, dihydrodiol dehydrogenase 1, LBRM2904_31.2170, LemaA.00019.a.B1, m-PGFS, More, NADPH-dependent prostaglandin D2 11-keto reductase, P100/11E, PG endoperoxide reductase, PGD 11-ketoreductase, PGD2 11-ketoreductase, PGF, PGF synthase, PGF synthase I, PGF synthase II, PGF2alpha synthase, PGF2alpha-synthase, PGF2alpha-synthetic activity, PGF2S, PGFS, PGFS I, PGFS-I, PGFS-II, PGFSI, PGFSII, PGH 9-,11-endoperoxide reductase, PGH2 9,11-endoperoxidase, PGH2 9,11-endoperoxide reductase, PGH2 9-,11-endoperoxide reductase, prostaglandin 11-keto reductase, prostaglandin 11-ketoreductase, prostaglandin D2 11-ketoreductase, prostaglandin D2-ketoreductase, prostaglandin F synthase, prostaglandin F synthase I, prostaglandin F synthase II, prostaglandin F synthetase, prostaglandin F2alpha synthase, prostaglandin F2alpha-synthase, prostaglandin-D2 11-reductase, prostaglandin-F2alpha synthase, prostamide/PGF synthase, prostamide/prostaglandin F synthase, reductase, 15-hydroxy-11-oxoprostaglandin, synthetase, prostaglandin F2alpha, Tc00.1047053508461.80, Tc00.1047053511287.49, TCDM_00059, TrcrA.00019.a.B1, type 5 17beta-hydroxysteroid dehydrogenase/prostaglandin F synthase, vas deferens protein
BRENDA pathways: arachidonic acid metabolism; degradation of sugar acids; lipid metabolism
KEGG pathways: Arachidonic acid metabolism; Butanoate metabolism; Glycerolipid metabolism; Microbial metabolism in diverse environments; Pentose and glucuronate interconversions; Retinol metabolism
MetaCyc pathways: C20 prostanoid biosynthesis; D-galacturonate degradation IV; D-xylose degradation II; arachidonate metabolites biosynthesis; cytidine-5'-diphosphate-glycerol biosynthesis; menaquinol-4 biosynthesis II; pyruvate fermentation to butanol I; retinol biosynthesis; the visual cycle I (vertebrates)

Protein in Homo sapiens: studied in [Suzuki-Yamamoto 1999, Wolfe 1989, Watanabe 2002, Sakurai 2005, Yang 2005, Inagaki 2008, Phillips 2011]; AKR1C3 (P42330) [Koda 2004, Komoto 2004, Lovering 2004, Komoto 2006, Byrns 2008, Byrns 2009, Mantel 2014, Mantel 2016, Sun 2016]; 2 isozymes PGFS-I and PGFS-II, soluble and membrane-associated isozymes [Nakashima 2003]; AKR1C3 (P42330) (AKR1C3) [Dozier 2008]; AKR1B1 (P15121), AKR1C3 (P42330) [Kabututu 2009, Yoda 2015]; AKR1B1 (P15121) [Nagata 2011, Bresson 2012, Bresson 2011, Alzamil 2014, Lacroix Pepin 2014, Lacroix Pepin 2013]; AKR1C3 (P42330) (isoform AKR1C3) [Liedtke 2013]
Reaction and mechanism in Homo sapiens: (5Z,13E)-(15S)-9alpha,11alpha,15-trihydroxyprosta-5,13-dienoate + NADP+ = (5Z,13E)-(15S)-9alpha,15-dihydroxy-11-oxoprosta-5,13-dienoate + NADPH + H+ (substrate binding and catalytic mechanism, catalytic site residues are Y55 and H117, enzyme also shows 3alpha-hydroxysteroid dehydrogenase type II activity, i.e. 3alpha-HSD) [Komoto 2004]; (5Z,13E)-(15S)-9alpha,11alpha,15-trihydroxyprosta-5,13-dienoate + NADP+ = (5Z,13E)-(15S)-9alpha,15-dihydroxy-11-oxoprosta-5,13-dienoate + NADPH + H+ (active site structure, enzyme also shows 3alpha-hydroxysteroid dehydrogenase type II activity, i.e. 3alpha-HSD) [Lovering 2004]; (5Z,13E)-(15S)-9alpha,11alpha,15-trihydroxyprosta-5,13-dienoate + NADP+ = (5Z,13E)-(15S)-9alpha,15-dihydroxy-11-oxoprosta-5,13-dienoate + NADPH + H+ (catalytic mechanisms, the catalytic sites for PGD2 11-ketoreductase and PGH2 9,11-endoperoxide reductase activities are located differently in the active site cavity, residue Y55 is important for the PGD2 11-ketoreductase activity, but not for the PGH2 9,11-endoperoxide reductase activity, involved structural features, overview) [Komoto 2006]
Natural substrates and products in Homo sapiens: the cytosolic enzyme synergistically interacts with cyclooxygenase 1 and 2, coupling, isozyme PGFS-I interacts predominantly with cyclooxygenase 2, i.e. COX-2 [Nakashima 2003]; prostaglandin H2 + NADPH + H+ -> prostaglandin F2alpha + NADP+ [Nakashima 2003]; prostaglandin D2 + NADPH + H+ -> prostaglandin 9alpha,11beta-F2 + NADP+ (product: product is involved in bronchial, vascular, and arterial smooth muscle contraction, product inhibits platelet aggregation and activates urinary excretion) [Watanabe 2002]; prostaglandin H2 + NADPH + H+ -> prostaglandin D2 + NADP+ [Watanabe 2002]; the enzyme has dual activity as PGD2 11-ketoreductase and PGH2 9,11-endoperoxide reductase [Komoto 2006]; prostaglandin D2 + NADPH + H+ -> 9alpha,11beta-prostaglandin F2alphabeta + NADP+ [Komoto 2006]; prostaglandin H2 + NADPH + H+ -> 9alpha,11alpha-prostaglandin F2alpha + NADP+ [Komoto 2006]; prostaglandin D2 + NADPH + H+ -> 9-alpha,11-beta-prostaglandin F2 + NADP+ [Inagaki 2008]; prostaglandin D2 + NADP+ -> 9alpha,11beta-prostaglandin F2 + NADPH [Mantel 2014]; (5Z,13E)-(15S)-9alpha,11alpha,15-trihydroxyprosta-5,13-dienoate + NADP+ -> (5Z,13E)-(15S)-9alpha,15-dihydroxy-11-oxoprosta-5,13-dienoate + NADPH + H+ [Mantel 2016, Alzamil 2014, Yoda 2015]; AKR1C3 is overexpressed in keloids and mediates the conversion of PGD2 to 9alpha,11beta-PGF2 in keloid and normal fibroblasts [Mantel 2016]; (5Z,13E)-(15S)-9alpha,11beta,15-trihydroxyprosta-5,13-dienoate + NADP+ -> (5Z,13E)-(15S)-9alpha,15-dihydroxy-11-oxoprosta-5,13-dienoate + NADPH + H+ [Yoda 2015]; prostaglandin H2 + NADP+ -> prostaglandin F2alpha + NADPH + H+ [Lacroix Pepin 2014, Lacroix Pepin 2013]
Substrates and products in Homo sapiens: (5Z,13E)-(15S)-9alpha,15-dihydroxy-11-oxoprosta-5,13-dienoate + NADPH -> (5Z,13E)-(15S)-9alpha,11alpha,15-trihydroxyprosta-5,13-dienoate + NADP+ [Suzuki-Yamamoto 1999]; (5Z,13E)-(15S)-9alpha,15-dihydroxy-11-oxoprosta-5,13-dienoate + NADPH -> (5Z,13E)-(15S)-9alpha,11beta,15-trihydroxyprosta-5,13-dienoate + NADP+ [Suzuki-Yamamoto 1999, Wolfe 1989]; 4-nitrobenzaldehyde + NADPH -> 4-nitrobenzyl alcohol + NADP+ [Suzuki-Yamamoto 1999]; 5beta-androstane-3,17-dione + NADPH <=> 5beta-androstan-3alpha-ol-17-one + NADP+ [Suzuki-Yamamoto 1999]; 9,10-phenanthrenequinone + NADPH -> ? [Suzuki-Yamamoto 1999]; prostaglandin H2 + NADPH + H+ -> (5Z,13E)-(15S)-9alpha,11alpha,15-trihydroxyprosta-5,13-dienoate + NADP+ [Suzuki-Yamamoto 1999]; substrate and product detection by liquid chromatographic-electrospray ionization-mass spectrometry [Koda 2004]; prostaglandin D2 + NADPH + H+ -> prostaglandin 9alpha,11beta-F2 + NADP+ [Koda 2004, Komoto 2006]; prostaglandin D2 + NADPH + H+ -> prostaglandin F2alpha + NADP+ [Koda 2004]; prostaglandin D2 + NADPH + H+ -> 9alpha,11beta-prostaglandin F2 + NADP+ [Koda 2004, Byrns 2009]; prostaglandin D2 ethanolamide + NADPH -> prostaglandin 9alpha,11beta-F2 ethanolamide + NADP+ (i.e. prostamide D2; product: i.e. 91lpha,11beta-prostamide F2) [Koda 2004]; prostaglandin H2 + NADPH + H+ -> prostaglandin F2alpha + NADP+ [Koda 2004, Komoto 2004, Komoto 2006, Byrns 2009]; prostaglandin H2 + NADPH + H+ -> prostaglandin 9alpha,11beta-F2 + NADP+ [Koda 2004]; prostamide D2 + NADPH + H+ -> 9alpha,11beta-prostamide F2 + NADP+ [Koda 2004]; Y55 and H117 are involved in catalysis, enzyme also shows 3alpha-hydroxysteroid dehydrogenase type II activity [Komoto 2004]; prostaglandin D2 + NADPH + H+ <=> 9alpha,11beta-prostaglandin F2alpha + NADP+ [Komoto 2004]; acive site structure, enzyme also shows 3alpha-hydroxysteroid dehydrogenase type II activity [Lovering 2004]; 9,10-phenanthrenequinone + NADPH -> ? (i.e. PQ) [Watanabe 2002]; prostaglandin D2 + NADPH + H+ -> prostaglandin 9alpha,11beta-F2 + NADP+ (product: i.e. 11-epi PGF2alpha) [Watanabe 2002]; prostaglandin H2 + NADPH + H+ -> prostaglandin F2alpha + NADP+ (enzyme also shows PGH2 9-,11-endoperoxide reductase activity) [Watanabe 2002]; PGFS does not catalyze the reduction of prostaglandin E2 [Komoto 2006]; prostaglandin D2 + NADPH + H+ -> 9alpha,11alpha-prostaglandin F2alpha + NADP+ (reaction via formation of the endoperoxide ethanolamide intermediate prostaglandin H2) [Yang 2005]
Substrates and products in Homo sapiens: prostamide H2 + NADPH + H+ -> prostamide F2alpha + NADP+ (about 70% of prostamide H2 is converted to prostamide F2alpha after 2 min at 37°C) [Yang 2005]; 9,10-phenanthrenequinone + NADPH -> ? + NADP+ [Byrns 2008]; androst-4-ene-3,17-dione + NADPH -> ? + NADP+ [Byrns 2008]; 9,10-phenanthrenequinone + NADPH + H+ -> ? [Byrns 2009]; prostaglandin H2 + NADPH + H+ -> (5Z,13E)-(15S)-9alpha,11alpha,15-trihydroxyprosta-5,13-dienoate + NADP+ (aldo-keto reductase has prostaglandin F2alpha synthase activity. AKR1B1 is a more efficient prostaglandin F2alpha synthase than AKR1C3) [Kabututu 2009]; 4-nitrobenzaldehyde + NADPH + H+ -> (4-nitrophenyl)methanol + NADP+ [Nagata 2011]; in the absence of NADPH or NADP+, enzyme catalyzes the isomerization of prostaglandin H2 to prostaglandin D2 with a Km value of 0.023 mM. This activity of AKR1B1 increases with increasing pH, with an optimum of pH 8.5. Residue His110 acts as a base in concert with Asp43 and Lys77 and as an acid to generate PGD2 and PGF2a in the absence of NADPH or NADP+ and in the presence of NADPH, respectively [Nagata 2011]; prostaglandin H2 + NADPH + H+ -> 9alpha,11beta-prostaglandin F2 + NADP+ [Nagata 2011]; PGFS activity of the recombinant proteins is evaluated using an assay based on in situ generation of the precursor of prostaglandin PGH2 biosynthesis. PGF2alpha is measured by ELISA. Comparisons of PGFS activity of recombinant bovine and human endometrial AKRs, overview [Lacroix Pepin 2013]
Cofactors in Homo sapiens: NADPH [Suzuki-Yamamoto 1999, Wolfe 1989, Koda 2004, Nakashima 2003, Lovering 2004, Komoto 2006, Yang 2005, Byrns 2008, Byrns 2009, Inagaki 2008, Kabututu 2009]; NADP+ (binding structure at the active site) [Komoto 2004]; NADPH (binding structure at the active site, catalytic structure and mechanism involving the cofactor) [Komoto 2004]; NADP+ [Byrns 2008, Mantel 2014, Mantel 2016, Yoda 2015, Lacroix Pepin 2014, Lacroix Pepin 2013]
Activators (+) in Homo sapiens: GSH [Nakashima 2003]; interleukin-1beta (membrane-associated, not soluble, isozyme in WI-38 cells) [Nakashima 2003]; PGF synthase I activity in HEK 293 cells is unaffected by interleukin-1beta [Nakashima 2003]
Inhibitors (-) in Homo sapiens: (5Z)-7-[(1R,2R,3R,5S)-3,5-dihydroxy-2-[(1E,3S)-3-hydroxy-5-phenylpent-1-en-1-yl]cyclopentyl]-N-ethylhept-5-enamide (bimatoprost) [Koda 2004]; (5Z)-7-[(1R,4S,5S,6R)-6-[(1E)-oct-1-en-1-yl]-2-azabicyclo[2.2.1]hept-5-yl]hept-5-enoic acid (ONO1370) [Koda 2004]; (5Z)-7-[(1R,4S,5S,6R)-6-[(1E,3S)-3-hydroxyoct-1-en-1-yl]-2-azabicyclo[2.2.1]hept-5-yl]hept-5-enoic acid (ONO1349) [Koda 2004]; (5Z)-7-[(1S,4S,5S,6R)-2-methyl-6-[(1E)-oct-1-en-1-yl]-2-azabicyclo[2.2.1]hept-5-yl]hept-5-enoic acid (ONO1373) [Koda 2004]; (Z)-7-[(1R,4S,5S,6R)-((E)-6-oct-1-enyl)-2-aza-bicyclo[2.2.1]hept-5-yl]-hept-5-enoic acid (inhibition of PGH2 9,11-endoperoxide reductase activity, slight inhibition of prostamide D2 11-ketoreductase and PGD2 11-ketoreductase activity) [Koda 2004]; (Z)-7-[(1R,4S,5S,6R)-2-methyl-6-((E)-oct-1-enyl)-2-aza-bicyclo[2.2.1]hept-5-yl]-hept-5-enoic acid (inhibition of PGH2 9,11-endoperoxide reductase activity, slight inhibition of prostamide D2 11-ketoreductase and PGD2 11-ketoreductase activity, competitive, binds to the active site) [Koda 2004]; (Z)-7-[(1R,4S,5S,6R)-6-((E)-(S)-3-hydroxy-oct-1-enyl)-2-aza-bicyclo[2.2.1]hept-5-yl]-hept-5-enoic acid (inhibition of PGH2 9,11-endoperoxide reductase activity, slight inhibition of prostamide D2 11-ketoreductase and PGD2 11-ketoreductase activity) [Koda 2004]; bimatoprost (ethyl amide analogue of 17-phenyl-trinor PGF2alpha, inhibits all enzyme activities noncompetitively at low concentration, binds to a site different from the active site; potent inhibitor) [Koda 2004]; ONO1349 [Koda 2004]; ONO1370 [Koda 2004]; ONO1373 [Koda 2004]; Tolrestat (inhibition of all 3 enzyme activities, most effective inhibiting the PGD2 11-ketoreductase activity) [Koda 2004]; rutin (binding structure at the substrate binding site) [Komoto 2004]; FeCl2 [Nakashima 2003]; acetate (occupies the oxyanion hole of the active site, 2 complex structures) [Lovering 2004]; Flufenamic acid (nonsteroidal anti-inflammatory drug, binds to both the active site and the beta-hairpin loop at the opposite end of the central beta-barrel, complex structure) [Lovering 2004]; indomethacin (nonsteroidal anti-inflammatory drug, 1 molecule binds to the active site, complex structure) [Lovering 2004]; 9,10-phenanthrenequinone (the prostaglandin D2 11-ketoreductase activity of PGFS is competitively inhibited by 9,10-phenanthrenequinone) [Komoto 2006]; bimatoprost (inhibits the prostaglandin D2 11-ketoreductase activity as well as the prostaglandin H2 9,11-endoperoxide reductase activity of PGFS) [Komoto 2006]
Inhibitors (-) in Homo sapiens: 1-(4-aminobenzyl)-5-methoxy-2-methylindoleacetic acid [Byrns 2008]; flurbiprofen [Byrns 2008, Byrns 2009]; Ibuprofen [Byrns 2008, Byrns 2009]; indomethacin (specific inhibition of isoform AKR1C3 versus AKR1C1 and AKR1C3) [Byrns 2008]; indomethacin methyl ester (specific inhibition of isoform AKR1C3 versus AKR1C1 and AKR1C3) [Byrns 2008]; Meclofenamic acid [Byrns 2008, Byrns 2009]; N-(4-chlorobenzoyl)-melatonin (specific inhibition of isoform AKR1C3 versus AKR1C1 and AKR1C3, not inhibitory to cyclooxygenases. Uncompetitive versus 9,10-phenynthrenequinone, competitive versus DELTA4-andostene-3,17-dione) [Byrns 2008]; naproxen [Byrns 2008, Byrns 2009]; sulindac [Byrns 2008, Byrns 2009]; Zomepirac [Byrns 2008, Byrns 2009]; 4-benzoyl-benzoic acid [Byrns 2009]; 4-carboxy-2',4'-dinitrodiphenylamine [Byrns 2009]; 4-carboxy-2-aminodiphenylamine [Byrns 2009]; 4-chloro-N-(4-tolyl)-anthranilic acid [Byrns 2009]; 4-chloro-N-phenylanthranilic acid [Byrns 2009]; 4-nitro-N-phenylanthranilic acid [Byrns 2009]; 5-methyl-N-phenylanthranilic acid [Byrns 2009]; aspirin [Byrns 2009]; indomethacin (inhibits AKR1C3, but does not inhibit highly related AKR1C1 or AKR1C2) [Byrns 2009]; Mefenamic acid [Byrns 2009]; AKR1C3 is potently inhibited by non-steroidal anti-inflammatory drugs, which are protective against breast cancer [Byrns 2009]; N-(4-chlorobenzoyl)-melatonin (exhibits uncompetitive inhibition patterns for the reduction of 9,10-phenanthrenequinone but competitive inhibition patterns for the reduction of androstenedione by AKR1C3) [Byrns 2009]; salicylic acid [Byrns 2009]; heat treatment of AKR1B1 at 100°C for 5 min completely inactivates the prostaglandin F2alpha synthase activity, which is strictly dependent on the presence of NADPH [Kabututu 2009]; sorbinil [Kabututu 2009]; Tolrestat [Kabututu 2009]; inhibitors such as alrestatin, ponalrestat, and EBPC exhibit distinct and characteristic inhibition of prostaglandin F2alpha production in different cell models [Bresson 2012]; ponalrestat (specific inhibitor developed to block AKR1B1 activity. Application reduces prostaglandin F2alpha production in response to interleukin IL-1beta in both cultured endometrial cells and endometrial explants) [Bresson 2011]; 2-(1-(4-chlorobenzoyl)-5-methoxy-1H-indol-3-yl)-N-((trifluoromethyl)sulfonyl)acetamide (257fold selectivity for isoform AKR1C3 over isoform AKR1C2) [Liedtke 2013]; 3-(1-(4-chlorobenzoyl)-3-ethyl-5-methoxy-1H-indol-2-yl)-propanoic acid (540fold selectivity for isoform AKR1C3 over isoform AKR1C2) [Liedtke 2013]
Inhibitors (-) in Homo sapiens: 3-(1-(4-chlorobenzoyl)-5-methoxy-2-methyl-1H-indol-3-yl)-propanoic acid (257fold selectivity for isoform AKR1C3 over isoform AKR1C2) [Liedtke 2013]; 15-deoxy-DELTA12,14-prostaglandin J2 (15d-PGJ2, the enzyme inhibitor attenuates proliferation, inhibits collagen gel contraction and induces activation of the apoptotic marker, caspase-3, in CRL1762 keloid fibroblasts) [Mantel 2016]; indomethacin [Sun 2016]; combination of indomethacin with tert-butyl hydroperoxide significantly inhibits the growth of radiation-resistant AKR1C3-over cells [Sun 2016]; tert-butyl hydroperoxide [Sun 2016]; 9,10-phenanthrenequinone [Lacroix Pepin 2013]; methylglyoxal [Lacroix Pepin 2013]
Ki in Homo sapiens: Ki values for the nonsteroidal anti-inflammatory drug inhibitors with 3alpha-androstanediol as a substrate [Lovering 2004]; 0.0003 mM for Mefenamic acid [Byrns 2009]; 0.00038 mM for 4-carboxy-2',4'-dinitrodiphenylamine [Byrns 2009]; 0.0014 mM for 4-chloro-N-(4-tolyl)-anthranilic acid [Byrns 2009]; 0.0019 mM for 4-nitro-N-phenylanthranilic acid [Byrns 2009]; 0.0019 mM for 4-benzoyl-benzoic acid [Byrns 2009]; 0.0029 mM for 4-chloro-N-phenylanthranilic acid [Byrns 2009]; 0.0034 mM for N-(4-chlorobenzoyl)-melatonin [Byrns 2009]; 0.0073 mM for 5-methyl-N-phenylanthranilic acid [Byrns 2009]; 0.01 mM for 4-carboxy-2-aminodiphenylamine [Byrns 2009]; 0.0036 mM for Tolrestat [Kabututu 2009]; 0.0217 mM for sorbinil [Kabututu 2009]
IC50 in Homo sapiens: 0.005 mM for (5Z)-7-[(1R,2R,3R,5S)-3,5-dihydroxy-2-[(1E,3S)-3-hydroxy-5-phenylpent-1-en-1-yl]cyclopentyl]-N-ethylhept-5-enamide (recombinant enzyme, using prostaglandin D2 as substrate, in 0.1 M potassium phosphate buffer, pH 6.5, at 37°C) [Koda 2004]; 0.005 mM for bimatoprost (recombinant enzyme, using prostaglandin D2 as substrate,in 0.1 M potassium phosphate buffer, pH 6.5, at 37°C) [Koda 2004]; 0.006 mM for (5Z)-7-[(1R,2R,3R,5S)-3,5-dihydroxy-2-[(1E,3S)-3-hydroxy-5-phenylpent-1-en-1-yl]cyclopentyl]-N-ethylhept-5-enamide (recombinant enzyme, using prostaglandin H2 as substrate, in 0.1 M potassium phosphate buffer, pH 6.5, at 37°C) [Koda 2004]; 0.006 mM for bimatoprost (recombinant enzyme, using prostaglandin H2 as substrate,in 0.1 M potassium phosphate buffer, pH 6.5, at 37°C) [Koda 2004]; 0.06 mM for ONO1373 (recombinant enzyme, using prostaglandin H2 2 as substrate,in 0.1 M potassium phosphate buffer, pH 6.5, at 37°C) [Koda 2004]; 0.06 mM for (5Z)-7-[(1S,4S,5S,6R)-2-methyl-6-[(1E)-oct-1-en-1-yl]-2-azabicyclo[2.2.1]hept-5-yl]hept-5-enoic acid (recombinant enzyme, using prostaglandin H2 as substrate, in 0.1 M potassium phosphate buffer, pH 6.5, at 37°C) [Koda 2004]; 0.06 mM for (5Z)-7-[(1R,2R,3R,5S)-3,5-dihydroxy-2-[(1E,3S)-3-hydroxy-5-phenylpent-1-en-1-yl]cyclopentyl]-N-ethylhept-5-enamide (recombinant enzyme, using prostamide D2 as substrate, in 0.1 M potassium phosphate buffer, pH 6.5, at 37°C) [Koda 2004]; 0.06 mM for bimatoprost (recombinant enzyme, using prostamide D2 as substrate,in 0.1 M potassium phosphate buffer, pH 6.5, at 37°C) [Koda 2004]; 0.1 mM for Tolrestat (recombinant enzyme, using prostaglandin D2 as substrate,in 0.1 M potassium phosphate buffer, pH 6.5, at 37°C) [Koda 2004]; 0.13 mM for (5Z)-7-[(1R,4S,5S,6R)-6-[(1E,3S)-3-hydroxyoct-1-en-1-yl]-2-azabicyclo[2.2.1]hept-5-yl]hept-5-enoic acid (recombinant enzyme, using prostaglandin H2 as substrate, in 0.1 M potassium phosphate buffer, pH 6.5, at 37°C) [Koda 2004]; 0.13 mM for ONO1349 (recombinant enzyme, using prostaglandin H2 as substrate,in 0.1 M potassium phosphate buffer, pH 6.5, at 37°C) [Koda 2004]; 0.3 mM for (5Z)-7-[(1R,4S,5S,6R)-6-[(1E)-oct-1-en-1-yl]-2-azabicyclo[2.2.1]hept-5-yl]hept-5-enoic acid (recombinant enzyme, using prostaglandin H2 as substrate, in 0.1 M potassium phosphate buffer, pH 6.5, at 37°C) [Koda 2004]; 0.3 mM for Tolrestat (recombinant enzyme, using prostaglandin H2 as substrate,in 0.1 M potassium phosphate buffer, pH 6.5, at 37°C) [Koda 2004]
IC50 in Homo sapiens: 0.3 mM for ONO1370 (recombinant enzyme, using prostaglandin H2 as substrate,in 0.1 M potassium phosphate buffer, pH 6.5, at 37°C) [Koda 2004]; 0.45 mM for Tolrestat (recombinant enzyme, using prostamide D2 as substrate,in 0.1 M potassium phosphate buffer, pH 6.5, at 37°C) [Koda 2004]; 1 mM for (5Z)-7-[(1S,4S,5S,6R)-2-methyl-6-[(1E)-oct-1-en-1-yl]-2-azabicyclo[2.2.1]hept-5-yl]hept-5-enoic acid (IC50 about 1 mM, recombinant enzyme, using prostaglandin D2 as substrate, in 0.1 M potassium phosphate buffer, pH 6.5, at 37°C) [Koda 2004]; 1 mM for (5Z)-7-[(1R,4S,5S,6R)-6-[(1E,3S)-3-hydroxyoct-1-en-1-yl]-2-azabicyclo[2.2.1]hept-5-yl]hept-5-enoic acid (IC50 about 1 mM, recombinant enzyme, using prostaglandin D2 as substrate, in 0.1 M potassium phosphate buffer, pH 6.5, at 37°C) [Koda 2004]; 1 mM for (5Z)-7-[(1R,4S,5S,6R)-6-[(1E)-oct-1-en-1-yl]-2-azabicyclo[2.2.1]hept-5-yl]hept-5-enoic acid (IC50 about 1 mM, recombinant enzyme, using prostaglandin D2 as substrate, in 0.1 M potassium phosphate buffer, pH 6.5, at 37°C) [Koda 2004]; 1 mM for (5Z)-7-[(1S,4S,5S,6R)-2-methyl-6-[(1E)-oct-1-en-1-yl]-2-azabicyclo[2.2.1]hept-5-yl]hept-5-enoic acid (IC50 about 1 mM, recombinant enzyme, using prostamide D2 as substrate, in 0.1 M potassium phosphate buffer, pH 6.5, at 37°C) [Koda 2004]; 1 mM for (5Z)-7-[(1R,4S,5S,6R)-6-[(1E,3S)-3-hydroxyoct-1-en-1-yl]-2-azabicyclo[2.2.1]hept-5-yl]hept-5-enoic acid (IC50 about 1 mM, recombinant enzyme, using prostamide D2 as substrate, in 0.1 M potassium phosphate buffer, pH 6.5, at 37°C) [Koda 2004]; 1 mM for (5Z)-7-[(1R,4S,5S,6R)-6-[(1E)-oct-1-en-1-yl]-2-azabicyclo[2.2.1]hept-5-yl]hept-5-enoic acid (IC50 about 1 mM, recombinant enzyme, using prostamide D2 as substrate, in 0.1 M potassium phosphate buffer, pH 6.5, at 37°C) [Koda 2004]; 1 mM for ONO1373 (recombinant enzyme, using prostaglandin D2 as substrate,in 0.1 M potassium phosphate buffer, pH 6.5, at 37°C) [Koda 2004]; 1 mM for ONO1349 (recombinant enzyme, using prostaglandin D2 as substrate,in 0.1 M potassium phosphate buffer, pH 6.5, at 37°C) [Koda 2004]; 1 mM for ONO1370 (recombinant enzyme, using prostaglandin D2 as substrate,in 0.1 M potassium phosphate buffer, pH 6.5, at 37°C) [Koda 2004]; 1 mM for ONO1373 (recombinant enzyme, using prostamide D2 2 as substrate,in 0.1 M potassium phosphate buffer, pH 6.5, at 37°C) [Koda 2004]; 1 mM for ONO1349 (recombinant enzyme, using prostamide D2 as substrate,in 0.1 M potassium phosphate buffer, pH 6.5, at 37°C) [Koda 2004]; 1 mM for ONO1370 (recombinant enzyme, using prostamide D2 as substrate,in 0.1 M potassium phosphate buffer, pH 6.5, at 37°C) [Koda 2004]
IC50 in Homo sapiens: 0.0007 mM for Meclofenamic acid (pH 7.0, 37°C) [Byrns 2008]; 0.0014 mM for naproxen (pH 7.0, 37°C) [Byrns 2008]; 0.0023 mM for indomethacin (pH 7.0, 37°C) [Byrns 2008]; 0.0023 mM for indomethacin methyl ester (pH 7.0, 37°C) [Byrns 2008]; 0.0034 mM for sulindac (pH 7.0, 37°C) [Byrns 2008]; 0.0078 mM for flurbiprofen (pH 7.0, 37°C) [Byrns 2008]; 0.0078 mM for N-(4-chlorobenzoyl)-melatonin (pH 7.0, 37°C) [Byrns 2008]; 0.0099 mM for Ibuprofen (pH 7.0, 37°C) [Byrns 2008]; 0.04 mM for Zomepirac (pH 7.0, 37°C) [Byrns 2008]; 0.052 mM for 1-(4-aminobenzyl)-5-methoxy-2-methylindoleacetic acid (pH 7.0, 37°C) [Byrns 2008]; 0.00039 mM for Mefenamic acid [Byrns 2009]; 0.0004 mM for 4-carboxy-2',4'-dinitrodiphenylamine [Byrns 2009]; 0.0007 mM for Meclofenamic acid [Byrns 2009]; 0.0014 mM for naproxen [Byrns 2009]; 0.0015 mM for 4-chloro-N-(4-tolyl)-anthranilic acid [Byrns 2009]; 0.002 mM for 4-nitro-N-phenylanthranilic acid [Byrns 2009]; 0.002 mM for 4-benzoyl-benzoic acid [Byrns 2009]; 0.0023 mM for indomethacin [Byrns 2009]; 0.003 mM for 4-chloro-N-phenylanthranilic acid [Byrns 2009]; 0.0034 mM for sulindac [Byrns 2009]; 0.0078 mM for flurbiprofen [Byrns 2009]; 0.0099 mM for Ibuprofen [Byrns 2009]; 0.011 mM for 5-methyl-N-phenylanthranilic acid [Byrns 2009]; 0.011 mM for 4-carboxy-2-aminodiphenylamine [Byrns 2009]; 0.04 mM for Zomepirac [Byrns 2009]; 0.77 mM for salicylic acid [Byrns 2009]; 1.2 mM for aspirin [Byrns 2009]; 0.00009 mM for 3-(1-(4-chlorobenzoyl)-3-ethyl-5-methoxy-1H-indol-2-yl)-propanoic acid (pH not specified in the publication, temperature not specified in the publication) [Liedtke 2013]; 0.00021 mM for 2-(1-(4-chlorobenzoyl)-5-methoxy-1H-indol-3-yl )-N-((trifluoromethyl)sulfonyl)acetamide (pH not specified in the publication, temperature not specified in the publication) [Liedtke 2013]; 0.00022 mM for 3-(1-(4-chlorobenzoyl)-5-methoxy-2-methyl-1H-indol-3-yl)-propanoic acid (pH not specified in the publication, temperature not specified in the publication) [Liedtke 2013]
KM in Homo sapiens: 0.0008 mM for 9,10-phenanthrenequinone [Suzuki-Yamamoto 1999]; 0.001 mM for 5beta-Androstan-3alpha-ol-17-one [Suzuki-Yamamoto 1999]; 0.0031 mM for 5beta-androstan-3,17-dione [Suzuki-Yamamoto 1999]; 0.0034 mM for Prostaglandin D2 [Suzuki-Yamamoto 1999]; 0.0774 mM for 4-nitrobenzaldehyde [Suzuki-Yamamoto 1999]; 0.134 mM for (5Z,13E)-(15S)-9alpha,11beta,15-trihydroxyprosta-5,13-dienoate [Suzuki-Yamamoto 1999]; kinetics of 3alpha-hydroxysteroid dehydrogenase type II activity [Lovering 2004]; 0.0015 mM for 9,10-phenanthrenequinone (pH 7.0, 37°C) [Byrns 2008]; 0.0066 mM for androst-4-ene-3,17-dione (pH 7.0, 37°C) [Byrns 2008]; 0.0019 mM for prostaglandin H2 [Kabututu 2009]; 0.0057 mM for NADPH [Kabututu 2009]; 0.018 mM for prostaglandin H2 [Kabututu 2009]; 0.029 mM for prostaglandin H2 (pH 5.5, 37°C) [Nagata 2011]
kcat in Homo sapiens: 0.0027 s-1 for androst-4-ene-3,17-dione (pH 7.0, 37°C) [Byrns 2008]; 1.4 s-1 for 9,10-phenanthrenequinone (pH 7.0, 37°C) [Byrns 2008]
Specific activity in Homo sapiens: at 37°C in 100 mM Tris/HCl (pH 7.0), the reaction product, 9-alpha,11-beta-prostaglandin F2 is detected as well as the substrate prostaglandin D2 in the reaction solution after reaction for 1 h, the amount of the product increases linearly for 1 h and then gradually plateaues [Inagaki 2008]; 2.4 µmol/min/mg (pH 5.5, 37°C) [Nagata 2011]; 0.078 µmol/min/mg (purified recombinant enzyme, pH 7.0, 25°C, in presence of 0.05 mM 9,10-phenanthrenequinone) [Lacroix Pepin 2013]; 0.2 µmol/min/mg (about, purified recombinant enzyme, pH 7.0, 25°C) [Lacroix Pepin 2013]
Function in Homo sapiens: malfunction (although attenuating AKR1C3 expression in squamous cell carcinoma cells by siRNA does not affect growth, treatment with PGD2 and its dehydration metabolite, 15delta-PGJ2, decreases squamous cell carcinoma, SCC, proliferation in a PPARgamma-dependent manner. In addition, treatment with the PPARgamma agonist pioglitazone profoundly inhibits squamous cell carcinoma proliferation. SCC-AKR1C3 metabolizes protaglandin D2, PGD2, to 9alpha,11beta-prostaglandin F2 12fold faster than the parent cell line and is protected from the antiproliferative effect mediated by PGD2. PGD2 and its metabolite 15delta-prostaglandin J2 attenuate SCC proliferation in a PPARgamma-dependent manner, therefore activation of PPARgamma by agonists such as pioglitazone may benefit those at high risk of SCC) [Mantel 2014]; physiological function (AKR1C3 is overexpressed in skin squamous cell carcinoma (SCC) and affects SCC growth via prostaglandin metabolism. AKR1C3 is overexpressed in various malignancies, suggesting a tumor promoting function. SCC-AKR1C3 metabolizes protaglandin D2, PGD2, to 9alpha,11beta prostaglandin F2. Unlike other AKR1C members, AKR1C3 can synthesize prostaglandin F2alpha from prostaglandin H2, an arachidonic acid derivative synthesized by cyclooxygenase) [Mantel 2014]; malfunction (the enzyme inhibitor 15-deoxy-delta12,14-prostaglandin J2 attenuates proliferation, inhibits collagen gel contraction and induces activation of the apoptotic marker, caspase-3, in CRL1762 keloid fibroblasts, overview) [Mantel 2016]; physiological function (The major eicosanoid secreted by mast cells is prostaglandin D2 (PGD2), a relatively unstable pro-inflammatory mediator which can be spontaneously converted to 15-deoxy-(Delta12,14)-prostaglandin J2(15d-PGJ2) or enzymatically metabolized to 9alpha,11beta-PGF2 by aldo-keto reductase 1C3 (AKR1C3). Role of enzyme AKR1C3-mediated prostaglandin D2 (PGD2) metabolism in keloids, overview. Keloids are progressively expanding scars, mostly prevalent in individuals of African descent. Metabolism of PGD2 to 9a,11b-PGF2 by both, keloids and normal fibroblasts, is dependent on AKR1C3) [Mantel 2016]; metabolism (there are three different pathways for the synthesis of the uterotonic PGF2alpha: 1. from PGH2 by PGH 9-,11-endoperoxide reductase, 2. from PGD2 by PGD 11-ketoreductase, 3. from PGE2 by PGE 9-ketoreductase) [Alzamil 2014]; evolution (the enzyme belongs to the aldo-keto reductase family 1) [Yoda 2015]; malfunction (administration of an AKR1C3 inhibitor significantly decreases 11beta-PGF2alpha concentrations in culture media of breast cancer cells) [Yoda 2015]

References:
[Suzuki-Yamamoto 1999] Suzuki-Yamamoto, T.; Nishizawa, M.; Fukui, M.; Okuda-Ashitaka, E.; Nakajima, T.; Ito, S.; Watanabe, K. cDNA cloning, expression and characterization of human prostaglandin F synthase (1999), FEBS Lett., 462, 335-340.
[Wolfe 1989] Wolfe, L.S.; Rostworowski, K.; Pellerin, L.; Sherwin, A. Metabolism of prostaglandin D2 by human cerebral cortex into 9alpha,11beta-prostaglandin F2 by an active NADPH-dependent 11-ketoreductase:Metabolism of prostaglandin D2 by human cerebral cortex into 9alpha,11beta-prostaglandin F2 by an active NADPH-dependent 11-ketoreductase (1989), J. Neurochem., 53, 64-70.
[Koda 2004] Koda, N.; Tsutsui, Y.; Niwa, H.; Ito, S.; Woodward, D.F.; Watanabe, K. Synthesis of prostaglandin F ethanolamide by prostaglandin F synthase and identification of Bimatoprost as a potent inhibitor of the enzyme: new enzyme assay method using LC/ESI/MS (2004), Arch. Biochem. Biophys., 424, 128-136.
[Komoto 2004] Komoto, J.; Yamada, T.; Watanabe, K.; Takusagawa, F. Crystal structure of human prostaglandin F synthase (AKR1C3) (2004), Biochemistry, 43, 2188-2198.
[Nakashima 2003] Nakashima, K.; Ueno, N.; Kamei, D.; Tanioka, T.; Nakatani, Y.; Murakami, M.; Kudo, I. Coupling between cyclooxygenases and prostaglandin F(2alpha) synthase. Detection of an inducible, glutathione-activated, membrane-bound prostaglandin F2alpha-synthetic activity (2003), Biochim. Biophys. Acta, 1633, 96-105.
[Lovering 2004] Lovering, A.L.; Ride, J.P.; Bunce, C.M.; Desmond, J.C.; Cummings, S.M.; White, S.A. Crystal structures of prostaglandin D(2) 11-ketoreductase (AKR1C3) in complex with the nonsteroidal anti-inflammatory drugs flufenamic acid and indomethacin (2004), Cancer Res., 64, 1802-1810.
[Watanabe 2002] Watanabe, K. Prostaglandin F synthase (2002), Prostaglandins, 68-69, 401-407.
[Sakurai 2005] Sakurai, M.; Oishi, K.; Watanabe, K. Localization of cyclooxygenases-1 and -2, and prostaglandin F synthase in human kidney and renal cell carcinoma (2005), Biochem. Biophys. Res. Commun., 338, 82-86.
[Komoto 2006] Komoto, J.; Yamada, T.; Watanabe, K.; Woodward, D.F.; Takusagawa, F. Prostaglandin F2alpha formation from prostaglandin H2 by prostaglandin F synthase (PGFS): crystal structure of PGFS containing bimatoprost (2006), Biochemistry, 45, 1987-1996.
[Yang 2005] Yang, W.; Ni, J.; Woodward, D.F.; Tang-Liu, D.D.; Ling, K.H. Enzymatic formation of prostamide F2alpha from anandamide involves a newly identified intermediate metabolite, prostamide H2 (2005), J. Lipid Res., 46, 2745-2751.
[Byrns 2008] Byrns, M.C.; Steckelbroeck, S.; Penning, T.M. An indomethacin analogue, N-(4-chlorobenzoyl)-melatonin, is a selective inhibitor of aldo-keto reductase 1C3 (type 2 3alpha-HSD, type 5 17beta-HSD, and prostaglandin F synthase), a potential target for the treatment of hormone dependent and hormone independent malignancies (2008), Biochem. Pharmacol., 75, 484-493.
[Dozier 2008] Dozier, B.L.; Watanabe, K.; Duffy, D.M. Two pathways for prostaglandin F2 alpha synthesis by the primate periovulatory follicle (2008), Reproduction, 136, 53-63.
[Byrns 2009] Byrns, M.; Penning, T. Type 5 17beta-hydroxysteroid dehydrogenase/prostaglandin F synthase (AKR1C3): Role in breast cancer and inhibition by non-steroidal anti-inflammatory drug analogs (2009), Chem. Biol. Interact., 178, 221-227.
[Inagaki 2008] Inagaki, S.; Esaka, Y.; Deyashiki, Y.; Uno, B.; Hara, A.; Toyooka, T. Human liver dihydrodiol dehydrogenase 1-catalyzed reaction generating 9alpha,11beta-prostaglandin F2 from prostaglandin D2 followed by micellar electrokinetic chromatography (2008), J. Sep. Sci., 31, 735-740.
[Kabututu 2009] Kabututu, Z.; Manin, M.; Pointud, J.C.; Maruyama, T.; Nagata, N.; Lambert, S.; Lefrancois-Martinez, A.M.; Martinez, A.; Urade, Y. Prostaglandin F2alpha synthase activities of aldo-keto reductase 1B1, 1B3 and 1B7 (2009), J. Biochem., 145, 161-168.
[Phillips 2011] Phillips, R.J.; Al-Zamil, H.; Hunt, L.P.; Fortier, M.A.; Lopez Bernal, A. Genes for prostaglandin synthesis, transport and inactivation are differentially expressed in human uterine tissues, and the prostaglandin F synthase AKR1B1 is induced in myometrial cells by inflammatory cytokines (2011), Mol. Hum. Reprod., 17, 1-13.
[Nagata 2011] Nagata, N.; Kusakari, Y.; Fukunishi, Y.; Inoue, T.; Urade, Y. Catalytic mechanism of the primary human prostaglandin F2alpha synthase, aldo-keto reductase 1B1 - prostaglandin D2 synthase activity in the absence of NADP(H) (2011), FEBS J., 278, 1288-1298.
[Bresson 2012] Bresson, E.; Lacroix-Pepin, N.; Boucher-Kovalik, S.; Chapdelaine, P.; Fortier, M.A. The prostaglandin F synthase activity of the human aldose reductase AKR1B1 brings new lenses to look at pathologic conditions (2012), Front. Pharmacol., 3, 98.
[Bresson 2011] Bresson, E.; Boucher-Kovalik, S.; Chapdelaine, P.; Madore, E.; Harvey, N.; Laberge, P.Y.; Leboeuf, M.; Fortier, M.A. The human aldose reductase AKR1B1 qualifies as the primary prostaglandin F synthase in the endometrium (2011), J. Clin. Endocrinol. Metab., 96, 210-219.
[Liedtke 2013] Liedtke, A.J.; Adeniji, A.O.; Chen, M.; Byrns, M.C.; Jin, Y.; Christianson, D.W.; Marnett, L.J.; Penning, T.M. Development of potent and selective indomethacin analogues for the inhibition of AKR1C3 (Type 5 17beta-hydroxysteroid dehydrogenase/prostaglandin F synthase) in castrate-resistant prostate cancer (2013), J. Med. Chem., 56, 2429-2446.
[Mantel 2014] Mantel, A.; Carpenter-Mendini, A.; VanBuskirk, J.; Pentland, A.P. Aldo-keto reductase 1C3 is overexpressed in skin squamous cell carcinoma (SCC) and affects SCC growth via prostaglandin metabolism (2014), Exp. Dermatol., 23, 573-578.
[Mantel 2016] Mantel, A.; Newsome, A.; Thekkudan, T.; Frazier, R.; Katdare, M. The role of aldo-keto reductase 1C3 (AKR1C3)-mediated prostaglandin D2 (PGD2) metabolism in keloids (2016), Exp. Dermatol., 25, 38-43.
[Alzamil 2014] Alzamil, H.A.; Pawade, J.; Fortier, M.A.; Bernal, A.L. Expression of the prostaglandin F synthase AKR1B1 and the prostaglandin transporter SLCO2A1 in human fetal membranes in relation to spontaneous term and preterm labor (2014), Front. Physiol., 5, 272.
[Yoda 2015] Yoda, T.; Kikuchi, K.; Miki, Y.; Onodera, Y.; Hata, S.; Takagi, K.; Nakamura, Y.; Hirakawa, H.; Ishida, T.; Suzuki, T.; Ohuchi, N.; Sasano, H.; McNamara, K.M. 11beta-Prostaglandin F2alpha, a bioactive metabolite catalyzed by AKR1C3, stimulates prostaglandin F receptor and induces slug expression in breast cancer (2015), Mol. Cell. Endocrinol., 413, 236-247.
[Lacroix Pepin 2014] Lacroix Pepin, N.; Chapdelaine, P.; Rodriguez, Y.; Tremblay, J.P.; Fortier, M.A. Generation of human endometrial knockout cell lines with the CRISPR/Cas9 system confirms the prostaglandin F2alpha synthase activity of aldo-ketoreductase 1B1 (2014), Mol. Hum. Reprod., 20, 650-663.
[Sun 2016] Sun, S.Q.; Gu, X.; Gao, X.S.; Li, Y.; Yu, H.; Xiong, W.; Yu, H.; Wang, W.; Li, Y.; Teng, Y.; Zhou, D. Overexpression of AKR1C3 significantly enhances human prostate cancer cells resistance to radiation (2016), Oncotarget, 7, 48050-48058.
[Lacroix Pepin 2013] Lacroix Pepin, N.; Chapdelaine, P.; Fortier, M.A. Evaluation of the prostaglandin F synthase activity of human and bovine aldo-keto reductases: AKR1A1s complement AKR1B1s as potent PGF synthases (2013), Prostaglandins Other Lipid Mediat., 106, 124-132.